Possible Homo sapiens genes, matched automatically to the figure's text: FBXL14, MDM2, FBXW8, CDH1

Caption: Epithelial to mesenchymal transition (EMT)-inducing transcription factors and the reported E3 ubiquitin ligases that govern their stability. The ubiquitin-proteasome pathway partly regulates EMT through proteolysis of EMT-inducing transcriptional factors. FBXL, F-box and leucine-rich repeat protein; FBXW, F-box and WD-40 domain protein; MDM2, mouse double minute 2.
Paper: Degradation of the Transcription Factor Twist, an Oncoprotein that Promotes Cancer Metastasis. Jiateng Zhong, et al. Discov Med. ;15(80):7-15. PMC5522964, Figure 1
Pathway figure: Epithelial to mesenchymal transition (EMT)-inducing transcription factors and the reported E3 ubiquitin ligases that govern their stability
